superpathway of benzoxazinoid glucosides biosynthesis

Organisms with evidence: Coix lacryma-jobi, Triticum aestivum, Zea mays
Source: MetaCyc
The source copy stores no step order; order and directions below are inferred from shared metabolites.

Identifier: PWY-4161
Synonyms: benzoxazinoids biosynthesis; DIBOA / DIMBOA biosynthesis
Pathway class: Secondary Metabolite Biosynthesis
Sub-pathways: 8-O-methylated benzoxazinoid glucoside biosynthesis; DIMBOA-glucoside biosynthesis; DIBOA-glucoside biosynthesis
Expected taxonomic range: Magnoliopsida
Expected taxonomic range: Magnoliopsida
References: PMID 12620350, 19577780, 9235894, 9647804, 11556781, 10385992, 18192444, 11314951, 12359519, 15504434, 12239364, 10804466

Summary:
General Background

Benzoxazinoids were identified in the early 1960s as secondary metabolites of the grasses (including the major agricultural crops maize ( Zea mays), wheat ( Triticum aestivum), and rye ( Secale cereale)) that function as natural pesticides and exhibit allelopathic properties [PMID 10804466]. Benzoxazinoids are synthesized in two subfamilies of the Poaceae and sporadically in single species of the dicots [PMID 19577780]. They play an important role in defense against pests such as insects, pathogenic fungi and bacteria [Niemeyer88]. The most common benzoxazinoids are DIBOA and DIMBOA.

Since the aglycone benzoxazinoids (see superpathway of benzoxazinoid glucosides biosynthesis) are autotoxic, they are stored in glucosylated forms that have reduced chemical reactivity [PMID 10804466]. The glucosides are stored in the vacuoles [PMID 12239364]. This allows the plants to store the toxic compounds in anticipation of pathogen attacks, prompting the suggestion to name these compounds "phytoanticipins".

About This Pathway

The synthesis of benzoxazinoids starts with the cleavage of indole-3-glycerol phosphate (an intermediate in tryptophan biosynthesis) to form indole. Indole is a volatile compound and can be used, in conjunction with several terpenoids, to form cocktails of volatile products that are used in parasitic defense [PMID 11556781]. However, indole can be directed to the pathway described here, where is it converted into benzoxazinoids by a series of cytochrome P450-dependent monooxygenases. In successive reactions catalyzed by Bx2, Bx3, Bx4 and Bx5 four oxygen atoms are introduced into the indole moiety, producing DIBOA, which is glucosylated by the enzymes Bx8 and Bx9, forming DIBOA-β-D-glucoside.

While DIBOA is the main benzoxazinoid in some plants, including barley, in other plants, such as maize, DIBOA-β-D-glucoside is further converted to DIMBOA-β-D-glucoside by a two-step hydroxylation/methylation at position C7, catalyzed by Bx6 and Bx7, respectively [PMID 18192444].

DIMBOA-β-D-glucoside has been reported to be further methylated into HMDBOA-glucoside [PMID 12359519]. HMDBOA-glucoside is relatively lipophilic amongst benzoxazinoid glucosides, a property that may affect its absorption by pathogens at the site of interaction [PMID 12359519]. Action of β-glucosidases on HMDBOA-glucoside releases HDMBOA, which is highly unstable and degrades quickly into MBOA, an important allelochemical [PMID 9647804, 15504434]. A number of defense reaction elicitors (chitin and chitosan fragments, heavy metal ions such as copper and jasmonic acid) have been shown to lead to the production of HDMBOA-glucoside in wheat, maize and Job's Tears plants [PMID 11314951, 12359519].

The proteins catalyzing the many steps of this pathway have been found in maize to be encoded by a cluster of genes on chromosome 4 (Bx1 to Bx8). Most of those genes have been confirmed to be involved in this pathway by mutant analysis as well as heterologous expression of the genes in yeast [PMID 9235894].

Reactions in order:
1. (1S,2R)-1-C-(indol-3-yl)glycerol 3-phosphate <=> indole + D-glyceraldehyde 3-phosphate (EC 4.1.2.8; RXN0-2381)
   enzyme: tryptophan synthase subunit α [Thermococcus kodakarensis], encoded by trpA (TK0258)
   enzyme: indole-3-glycerol phosphate lyase [Zea mays], encoded by Bx1 (P42390)
   enzyme: Indole-3-glycerol phosphate lyase [Zea mays], encoded by Igl (Q9FQ77)
   enzyme: indoleglycerol phosphate aldolase [Thermotoga maritima], encoded by trpA (TM_0137); located in cytosol
   enzyme: indoleglycerol phosphate aldolase [Escherichia coli], encoded by trpA (b1260); inhibited by indolepropanol phosphate (competitive); located in cytosol
2. indole + oxygen + a reduced [NADPH-hemoprotein reductase] => indolin-2-one + an oxidized [NADPH-hemoprotein reductase] + H2O (EC 1.14.14.153; RXN-6681)
   enzyme: indole monooxygenase [Zea mays], encoded by Bx2 (Q43257)
3. indolin-2-one + oxygen + a reduced [NADPH-hemoprotein reductase] => 3-hydroxyindolin-2-one + an oxidized [NADPH-hemoprotein reductase] + H2O (EC 1.14.14.157; RXN-6682)
   enzyme: indolin-2-one monooxygenase [Zea mays], encoded by Bx3 (Q43255)
4. 3-hydroxyindolin-2-one + oxygen + a reduced [NADPH-hemoprotein reductase] => HBOA + an oxidized [NADPH-hemoprotein reductase] + H2O (EC 1.14.14.109; RXN-6683)
   enzyme: 3-hydroxyindolin-2-one monooxygenase [Zea mays], encoded by Bx4 (Q43250)
5. HBOA + oxygen + a reduced [NADPH-hemoprotein reductase] => DIBOA + an oxidized [NADPH-hemoprotein reductase] + H2O + H+ (EC 1.14.14.110; RXN-6684)
   enzyme: HBOA monooxygenase [Zea mays], encoded by Bx5 (P93703)
6. UDP-α-D-glucose + DIBOA => DIBOA-β-D-glucoside + UDP (EC 2.4.1.202; RXN-7021)
   enzyme: DIBOA 2-D-glucosyltransferase [Zea mays], encoded by Bx8 (Q8W2B7), Bx9 (B4G072)
   enzyme: DIBOA UDP-glucosyltransferase [Zea mays], encoded by Bx8 (Q8W2B7)
7. DIBOA-β-D-glucoside + oxygen + 2-oxoglutarate => TRIBOA-β-D-glucoside + succinate + CO2 (EC 1.14.11.59; RXN-6685)
   enzyme: DIMBOA-glucoside dioxygenase [Zea mays], encoded by Bx6 (Q84TC2); located in cytosol
8. S-adenosyl-L-methionine + TRIBOA-β-D-glucoside => DIMBOA-β-D-glucoside + S-adenosyl-L-homocysteine + H+ (EC 2.1.1.241; RXN-6687)
   enzyme: TRIBOA-glucoside 7-O-methyltransferase [Zea mays], encoded by Bx7 (B1P123)
9. DIMBOA-β-D-glucoside + 2-oxoglutarate + oxygen => TRIMBOA-β-D-glucoside + succinate + CO2 (EC 1.14.11.M27; RXN-20783)
   enzyme: DIMBOA-β-D-glucoside oxygenase [Zea mays], encoded by Bx13 (B6TBU1)
10. S-adenosyl-L-methionine + TRIMBOA-β-D-glucoside => S-adenosyl-L-homocysteine + DIM2BOA-β-D-glucoside + H+ (EC 2.1.1.M64; RXN-20781)
   enzyme: TRIMBOA-glucoside 7-O-methyltransferase [Zea mays], encoded by Bx7 (B1P123)
11. S-adenosyl-L-methionine + DIM2BOA-β-D-glucoside => S-adenosyl-L-homocysteine + HDM2BOA-glucoside + H+ (EC 2.1.1.M65; RXN-20782)
   enzyme: DIM2BOA-glucoside O-methyltransferase [Zea mays], encoded by Bx14 (B6SUA1)
12. S-adenosyl-L-methionine + DIMBOA-β-D-glucoside => H+ + HMDBOA-glucoside + S-adenosyl-L-homocysteine (EC 2.1.1.M65; RXN-7061)
   enzyme: DIMBOA-glucoside 4-O-methyltransferase, gene not recorded (protein DIBOA/DIMBOA-glucoside 4-O-methyltransferase); inhibited by Cu2+, Mn2+, S-adenosyl-L-homocysteine, DIBOA-β-D-glucoside, Zn2+
   enzyme: DIMBOA-glucoside O-methyltransferase [Zea mays], encoded by Bx14 (B6SUA1)
   follows step 8
13. S-adenosyl-L-methionine + DIBOA-β-D-glucoside => H+ + 4-O-methyl-DIBOA-glucoside + S-adenosyl-L-homocysteine (EC 2.1.1.-; RXN-12795)
   enzyme: DIBOA-glucoside 4-O-methyltransferase, gene not recorded (protein DIBOA/DIMBOA-glucoside 4-O-methyltransferase)
   follows step 6

Genes (13): trpA, Bx1, Igl, Bx2, Bx3, Bx4, Bx5, Bx8, Bx9, Bx6, Bx7, Bx13, Bx14
